Herrgård2008_MetabolicNetwork_Yeast (BioModels MODEL0072364382): tRNA charging
Organism: Saccharomyces cerevisiae
38 reactions.

1. Alanyl-tRNA synthetase, EC 6.1.1.7
   L-Alanine + ATP + tRNA(Ala) <-> L-Alanyl-tRNA(Ala) + AMP + Diphosphate  (cytoplasm)
   Evidence: PMID 7761427

2. Arginyl-tRNA synthetase, EC 6.1.1.19
   L-Arginine + ATP + tRNA(Arg) <-> AMP + L-Arginyl-tRNA(Arg) + Diphosphate  (cytoplasm)

3. Arginyl-tRNA synthetase, mitochondrial, EC 6.1.1.19
   L-Arginine + ATP + tRNA(Arg) <-> AMP + L-Arginyl-tRNA(Arg) + Diphosphate  (mitochondrion)

4. Asparaginyl-tRNA synthetase, EC 6.1.1.22
   L-Asparagine + ATP + tRNA(Asn) <-> AMP + L-Asparaginyl-tRNA(Asn) + Diphosphate  (cytoplasm)
   Evidence: PMID 9605503

5. asparaginyl-tRNA synthetase, miotchondrial, EC 6.1.1.22
   L-Asparagine + ATP + tRNA(Asn) <-> AMP + L-Asparaginyl-tRNA(Asn) + Diphosphate  (mitochondrion)
   Evidence: PMID 9605503

6. Aspartyl-tRNA synthetase, EC 6.1.1.12
   L-Aspartate + ATP + tRNA(Asp) <-> AMP + L-Aspartyl-tRNA(Asp) + Diphosphate  (cytoplasm)
   Evidence: PMID 3902099

7. Aspartyl-tRNA synthetase, mitochondrial, EC 6.1.1.12
   L-Aspartate + ATP + tRNA(Asp) <-> AMP + L-Aspartyl-tRNA(Asp) + Diphosphate  (mitochondrion)
   Evidence: PMID 2668951

8. Cysteinyl-tRNA synthetase, EC 6.1.1.16
   ATP + L-Cysteine + tRNA(Cys) <-> AMP + L-Cysteinyl-tRNA(Cys) + Diphosphate  (cytoplasm)
   Evidence: PMID 9523015

9. Glutaminyl-tRNA synthetase, EC 6.1.1.18
   ATP + L-Glutamine + tRNA(Gln) <-> AMP + L-Glutaminyl-tRNA(Gln) + Diphosphate  (cytoplasm)
   Evidence: PMID 2991203

10. Glutamyl-tRNA synthetase, EC 6.1.1.17
   ATP + L-Glutamate + tRNA(Glu) <-> AMP + L-Glutamyl-tRNA(Glu) + Diphosphate  (cytoplasm)

11. glutamyl-tRNA synthetase, mitochondrial, EC 6.1.1.17
   ATP + L-Glutamate + tRNA(Glu) <-> AMP + L-Glutamyl-tRNA(Glu) + Diphosphate  (mitochondrion)
   Evidence: PMID 7607232

12. Glycyl-tRNA synthetase, EC 6.1.1.14
   ATP + Glycine + tRNA(Gly) <-> AMP + Glycyl-tRNA(Gly) + Diphosphate  (cytoplasm)
   Evidence: PMID 10874035

13. Glycyl-tRNA synthetase, EC 6.1.1.14
   ATP + Glycine + tRNA(Gly) <-> AMP + Glycyl-tRNA(Gly) + Diphosphate  (cytoplasm)
   Evidence: PMID 10874035

14. Histidyl-tRNA synthetase, EC 6.1.1.21
   ATP + L-Histidine + tRNA(His) <-> AMP + L-Histidyl-tRNA(His) + Diphosphate  (cytoplasm)
   Evidence: PMID 1459448

15. histidyl-tRNA synthetase, mitochondrial, EC 6.1.1.21
   ATP + L-Histidine + tRNA(His) <-> AMP + L-Histidyl-tRNA(His) + Diphosphate  (mitochondrion)
   Evidence: PMID 1459448

16. Isoleucyl-tRNA synthetase, EC 6.1.1.5
   ATP + L-Isoleucine + tRNA(Ile) <-> AMP + L-Isoleucyl-tRNA(Ile) + Diphosphate  (cytoplasm)
   Evidence: PMID 7619074

17. isoleucyl-tRNA synthetase, mitochondrial, EC 6.1.1.5
   ATP + L-Isoleucine + tRNA(Ile) <-> AMP + L-Isoleucyl-tRNA(Ile) + Diphosphate  (mitochondrion)
   Evidence: PMID 7607232

18. Leucyl-tRNA synthetase, EC 6.1.1.4
   ATP + L-Leucine + tRNA(Leu) <-> AMP + L-Leucyl-tRNA(Leu) + Diphosphate  (cytoplasm)
   Evidence: PMID 9742237

19. leucyl-tRNA synthetase, mitochondrial, EC 6.1.1.4
   ATP + L-Leucine + tRNA(Leu) <-> AMP + L-Leucyl-tRNA(Leu) + Diphosphate  (mitochondrion)
   Evidence: PMID 1990003

20. Lysyl-tRNA synthetase, EC 6.1.1.6
   ATP + L-Lysine + tRNA(Lys) <-> AMP + L-Lysine-tRNA (Lys) + Diphosphate  (cytoplasm)
   Evidence: PMID 2903861

21. Lysyl-tRNA synthetase, mitochondrial, EC 6.1.1.6
   ATP + L-Lysine + tRNA(Lys) <-> AMP + L-Lysine-tRNA (Lys) + Diphosphate  (mitochondrion)
   Evidence: PMID 2016746

22. Methionyl-tRNA synthetase, EC 6.1.1.10
   ATP + L-Methionine + tRNA(Met) <-> AMP + L-Methionyl-tRNA (Met) + Diphosphate  (cytoplasm)
   Evidence: PMID 6304034

23. methionyl-tRNA synthetase, mitochondrial, EC 6.1.1.10
   ATP + L-Methionine + tRNA(Met) <-> AMP + L-Methionyl-tRNA (Met) + Diphosphate  (mitochondrion)
   Evidence: PMID 2645139

24. Methionyl-tRNA formyltransferase, mitochondrial, EC 2.1.2.9
   10-Formyltetrahydrofolate + L-Methionyl-tRNA (Met) <-> N-Formylmethionyl-tRNA + H+ + 5,6,7,8-Tetrahydrofolate  (mitochondrion)

25. Phenylalanyl-tRNA synthetase, EC 6.1.1.20
   ATP + L-Phenylalanine + tRNA(Phe) <-> AMP + L-Phenylalanyl-tRNA(Phe) + Diphosphate  (cytoplasm)
   Evidence: PMID 3049607

26. phenylalanyl-tRNA synthetase, mitochondrial, EC 6.1.1.20
   ATP + L-Phenylalanine + tRNA(Phe) <-> AMP + L-Phenylalanyl-tRNA(Phe) + Diphosphate  (mitochondrion)
   Evidence: PMID 3029120

27. Prolyl-tRNA synthetase, EC 6.1.1.15
   ATP + L-Proline + tRNA(Pro) <-> AMP + Diphosphate + L-Prolyl-tRNA(Pro)  (cytoplasm)

28. Prolyl-tRNA synthetase, EC 6.1.1.15
   ATP + L-Proline + tRNA(Pro) <-> AMP + Diphosphate + L-Prolyl-tRNA(Pro)  (cytoplasm)

29. Seryl-tRNA synthetase, EC 6.1.1.11
   ATP + L-Serine + tRNA(Ser) <-> AMP + Diphosphate + L-Seryl-tRNA(Ser)  (cytoplasm)
   Evidence: PMID 3031581

30. Seryl-tRNA synthetase, EC 6.1.1.11
   ATP + L-Serine + tRNA(Ser) <-> AMP + Diphosphate + L-Seryl-tRNA(Ser)  (cytoplasm)
   Evidence: PMID 3031581

31. Threonyl-tRNA synthetase, EC 6.1.1.3
   ATP + L-Threonine + tRNA(Thr) <-> AMP + Diphosphate + L-Threonyl-tRNA(Thr)  (cytoplasm)
   Evidence: PMID 2995918

32. threonyl-tRNA synthetase, mitochondrial, EC 6.1.1.3
   ATP + L-Threonine + tRNA(Thr) <-> AMP + Diphosphate + L-Threonyl-tRNA(Thr)  (mitochondrion)
   Evidence: PMID 2999113

33. Tryptophanyl-tRNA synthetase, EC 6.1.1.2
   ATP + tRNA(Trp) + L-Tryptophan <-> AMP + Diphosphate + L-Tryptophanyl-tRNA(Trp)  (cytoplasm)
   Evidence: PMID 9046085

34. Tryptophanyl-tRNA synthetase, mitochondrial, EC 6.1.1.2
   ATP + tRNA(Trp) + L-Tryptophan <-> AMP + Diphosphate + L-Tryptophanyl-tRNA(Trp)  (mitochondrion)
   Evidence: PMID 2999114

35. tyrosyl-tRNA synthetase, EC 6.1.1.1
   ATP + tRNA(Tyr) + L-Tyrosine <-> AMP + Diphosphate + L-Tyrosyl-tRNA(Tyr)  (cytoplasm)
   Evidence: PMID 8509419

36. tyrosyl-tRNA synthetase, mitochondrial, EC 6.1.1.1
   ATP + tRNA(Tyr) + L-Tyrosine <-> AMP + Diphosphate + L-Tyrosyl-tRNA(Tyr)  (mitochondrion)
   Evidence: PMID 3315228

37. Valyl-tRNA synthetase, EC 6.1.1.9
   ATP + tRNA(Val) + L-Valine <-> AMP + Diphosphate + L-Valyl-tRNA(Val)  (cytoplasm)
   Evidence: PMID 3294828

38. valyl-tRNA synthetase, mitochondrial, EC 6.1.1.9
   ATP + tRNA(Val) + L-Valine <-> AMP + Diphosphate + L-Valyl-tRNA(Val)  (mitochondrion)
   Evidence: PMID 3294828